Pathway figure: NSAIDs inhibit the synthesis of prostaglandins that protect against COVID-19
Paper: Anti-inflammatory drugs and the renin-angiotensin-aldosterone system: Current knowledge and potential effects on early SARS-CoV-2 infection. Iris Louise N. Cabbab, et al. Virus Res. 2021 Jan 2;291:198190-198190. PMC7543703, F2
Text mining of the figure suggests these Homo sapiens genes: PGD, MT-CO1, PGF

Caption: NSAIDs inhibit the synthesis of prostaglandins that protect against COVID-19. Arachidonic acid is converted to the prostaglandins and thromboxanes by the action of cyclooxygenases COX-1 and COX-2. Of the four prostaglandins, PGE2 and PGI2 promote optimal renal function by dilating afferent renal arterioles and promoting natriuresis in normal conditions, with PGI2-mediated Na+ and H2O reabsorption seen more evidently in unhealthy individuals with reduced renal perfusion. When NSAIDs like ibuprofen or naproxen are taken continuously, the net effects of COX inhibition are (1) increased Na+ and H2O reabsorption, (2) reduced renal afferent arteriolar dilatation, (3) reduced glomerular filtration rate (GFR), and (4) an increase in systemic vascular resistance. Due to reduced GFR and renal perfusion, the body produces greater amounts of angiotensin II (Ang II) to increase blood flow via increased plasma volume. However, increased Ang II levels leads to inappropriate vasoconstriction and increased systemic vascular resistance, which may ultimately result in a vicious cycle due to feedback compensation from Ang II in susceptible patients. Subsequently, an upregulation of ACE2 expression is expected to counteract Ang II providing its catabolic pathway to produce vasodilator and natriuretic angiotensins (1-7). This compensatory increase in ACE2 expression from NSAID intake, which is aggravated in unhealthy individuals such as those with hypertension, is the proposed mechanism by which SARS-CoV-2 can more aggressively infect the cell, by binding to greater amounts of ACE2 for viral entry. The concomitant immunosuppression by NSAIDs also promotes viral replication and shedding of SARS-CoV2, which can complicate the early phases of COVID-19.
